Relations of Homo sapiens DUS4L in Comparative Toxicogenomics Database, through Pathway Commons
Gene-to-gene relations here were derived automatically, often by joining two papers through a shared chemical. They need not mean that one gene acts on the other.

DUS4L is affected by 2,3,7,8-tetrachlorodibenzodioxine [PMID 21570461, 22574217]; CGP 52608 [PMID 28238834]; acrolein [PMID 32699268]; alpha-pinene [PMID 32699268]; atrazine [PMID 22378314]; copper(II) sulfate [PMID 19549813]; crocidolite asbestos [PMID 25351596]; cyclosporin A [PMID 20106945, 27989131]; doxorubicin [PMID 29803840]; hydrogen peroxide [PMID 18951874]; ozone [PMID 32699268]; perfluorononanoic acid [PMID 32588087]; silicon dioxide [PMID 25351596]; temozolomide [PMID 31758290]; tunicamycin [PMID 22378314]; valproic acid [PMID 23179753, 29154799]; volatile organic compound [PMID 32699268].
DUS4L is in a complex with RORA.